Organism: Glaesserella parasuis serovar 5 (strain SH0165) (Haemophilus parasuis)

Member: Galactokinase, gene galK (HAPS_1691), UniProt B8F7C7, EC 2.7.1.6
  alpha-D-galactose + ATP = alpha-D-galactose 1-phosphate + ADP + H(+) [RHEA:13553]
  Location: Cytoplasm
  Function: Catalyzes the transfer of the gamma-phosphate of ATP to D-galactose to form alpha-D-galactose-1-phosphate (Gal-1-P).
  Evidence for the pathway: by sequence model

Pathway: galactose metabolism (carbohydrate metabolism) in Glaesserella parasuis serovar 5 (strain SH0165) (Haemophilus parasuis).
